Automatic matches of the figure's words to Homo sapiens gene names (unchecked): RPA1, RPA2, RPA3, REV1, CLK2, TELO2, ATRIP, ATR, ANTXR1, MMAB, SERPINA2, CHEK1, PCNA, REV3L, MLST8, MAD2L2

Caption: Models depicting the proposed functions of the FA protein interaction network in the repair of stalled or collapsed DNA replication forks. Upon encounter of a DNA lesion on the template strand during DNA replication several options are possible. (A) To ensure timely replication fork progression, the template strand DNA lesion can be bypassed in an error-prone REV1- and/or DNA Pol ζ-dependent TLS mechanism. The FA core complex is required for the assembly of REV1 nuclear foci, suggesting that the FA core complex may specifically promote error-prone REV1-dependent TLS. This pathway appears to be independent of both PCNA and FANCD2 mono-ubiquitination. The molecular details of FA core complex promoted REV1-dependent TLS remain to be fully elucidated. (B) The DNA replisome may arrest at the lesion and subsequently resume DNA synthesis downstream of the lesion. The ensuing post-replicative gap (or daughter-strand gap) may be repaired by a combined HR/TLS PCNA mono-ubiqutination-dependent mechanism. We propose that the mono-ubiquitination of FANCD2 and FANCI may also be required for this process by an as-yet-undefined mechanism.
Paper: The Fanconi Anemia Protein Interaction Network: Casting A Wide Net. Meghan A. Rego, et al. Mutat Res. ;668(1-2):27-41. PMC5578810, F2a
Pathway figure: Fanconi Anemia Protein Interaction Network: Casting A Wide Net
